Pathway figure: Mechanisms summary of acquired resistance to chemotherapy
Paper: Acquired resistance of cancer therapies: Mechanisms and perspectives. Manli Wang, et al. Chin Med J (Engl). 2026 Mar 13;139(9). PMC13120628, F1
Possible Homo sapiens genes, matched automatically to the figure's text: CTSH, TP63, SOX2, KRT17, NRP1, CDH2, IL10, CCL2, MTOR, CD44, EPCAM, GLS, SLC1A5, FASN

Caption: Mechanisms summary of acquired resistance to chemotherapy. Intrinsic mechanisms: DNA damage repair activation, ABC transporter-mediated drug efflux, lineage plasticity (Squamous differentiation, EMT, CSC enrichment), and metabolic/epigenetic reprogramming. Extrinsic mechanisms: Cytokine secretion by CAFs/TAMs that activates pro-survival pathways, and hypoxia-driven aberrant angiogenesis establishing a chemoprotective niche. ABC: ATP-binding cassette transporter; ACC: Acetyl-CoA carboxylase; BCRP: Breast cancer resistance protein; CAF: Cancer-associated fibroblast; CSC: Cancer stem cell; CTSH: Cathepsin H; EMT: Epithelial-mesenchymal transition; EpCAM: Epithelial cell adhesion molecule; FASN: Fatty acid synthase; FAT: Fatty acid translocase; HK: Hexokinase; HIF-1α: Hypoxia-inducible factor 1-alpha; IL-6: Interleukin-6; IL-10: Interleukin-10; KRT17: Keratin 17; LDHA: Lactate dehydrogenase A; MRP: Multidrug resistance-associated protein; NRP1: Neuropilin-1; OXPHOS: Oxidative phosphorylation; PFK: Phosphofructokinase; P-gp: P-glycoprotein; SOX2: SRY-Box transcription factor 2; STAT3: Signal transducer and activator of transcription 3; TAM: Ttumor-associated macrophages; TCA: Tricarboxylic acid; TGF-β: Transforming growth factor beta; TP63: Tumor protein p63; TWIST1: Twist Family bhlh transcription factor 1
